Pathway figure: Control of SREBP-1c transcription, cleavage, and stability via the AKT-mTORC1 signaling pathway
Paper: Distinct mTORC1 pathways for transcription and cleavage of SREBP-1c. William J. Quinn, et al. Proc Natl Acad Sci U S A. 2012 Oct 2;109(40):15974-15975. PMC3479556, F1

Caption: Control of SREBP-1c transcription, cleavage, and stability via the AKT-mTORC1 signaling pathway. (A) During fasting or in the absence of growth factors, SREBP-1c transcription and cleavage are depressed and nuclear SREBP-1c (nSREBP-1c) is destabilized and degraded. (B) SREBP-1c abundance, stability, and processing are increased on stimulation of the AKT-mTORC1 signaling pathway, leading to an increase in the transcription of lipogenic genes. 4EBP, 4E binding protein 1; P, phosphorylated; SCF, Skp, cullin, F-box containing complex; Ub, ubiquitin.
